Candidate Homo sapiens genes, from OCR of the figure and alias matching: GAA, BAX, TSC1, TSC2, ULK1, TFEB, HOTAIR

Caption: Relation between genes involved in glycogen-selective autophagy and autophagy, genes shared with apoptotic pathway, and genes encoding regulatory factors, such as transcription factors and non-coding RNA (miRNAs, lncRNA and circRNA) as a complex network for the discovery of modifier genes and new therapeutic strategies for glycogen storage diseases.
Paper: Crosstalk between Glycogen-Selective Autophagy, Autophagy and Apoptosis as a Road towards Modifier Gene Discovery and New Therapeutic Strategies for Glycogen Storage Diseases. Marina Andjelkovic, et al. Life (Basel). 2022 Sep;12(9):1396. PMC9504455, F2
Pathway figure: Crosstalk between Glycogen-Selective Autophagy, Autophagy and Apoptosis as a Road towards Modifier Gene Discovery and New Therapeutic Strategies for Glycogen Storage Diseases
